EDEM1 (ER degradation enhancer, mannosidase alpha-like 1)
Signalling relations curated in SPIKE. Organism: Homo sapiens.

- Interacts with: NARS1 (IP) [PMID 16713569]; BZW1 (IP) [PMID 17353931]; SSR1 (IP) [PMID 17380188]